MNXR100533: H7' phosphoethanolaminyl transferase, endoplasmic reticulum

Reaction: Diglyceride + {[PE-Man-],[PE-]Man},{PE-}Man-GlcN-acylPI = Phosphatidylethanolamine + (phosphoethanolaminyl-mannosyl),(phosphoethanolaminyl)-dimannosyl-glucosaminyl-acylphosphatidylinositol (H7')
Not balanced or not checked.
Compounds:
- Diglyceride (MNXM162267; biggM:dag_cho)
- {[PE-Man-],[PE-]Man},{PE-}Man-GlcN-acylPI (MNXM163609; biggM:gpi_cho)
- Phosphatidylethanolamine (MNXM162287; biggM:pe_cho), C7H12NO8P*2, charge 0, SMILES [*]C(=O)OCC(COP(=O)(O)OCCN)OC([*])=O
- (phosphoethanolaminyl-mannosyl),(phosphoethanolaminyl)-dimannosyl-glucosaminyl-acylphosphatidylinositol (H7') (MNXM163987; biggM:emem2gacpail_cho)

The same reaction in each source database:
- BiGG H7_ETer_cho (H7' phosphoethanolaminyl transferase, endoplasmic reticulum): Diglyceride + {[PE-Man-],[PE-]Man},{PE-}Man-GlcN-acylPI = (phosphoethanolaminyl-mannosyl),(phosphoethanolaminyl)-dimannosyl-glucosaminyl-acylphosphatidylinositol (H7') + Phosphatidylethanolamine
